cellulose biosynthesis

Organism: Arabidopsis thaliana
Source: AraCyc PMN 17

Identifier: PWY-1001
Pathway class: Primary Cell Wall; Secondary Cell Wall; Polysaccharide Biosynthesis
References: PMID 12514238, 11778054, 11351091, 12068120, 2030672, 7462151

Summary:
Supporting evidence for this pathway in Arabidopsis thaliana col: This pathway is on the list of Common Viridiplantae Pathways (CVP) generated for the COMET project, which includes pathways that are thought to be present in all or most Viridiplantae species including algae. All UPP pathways are automatically imported into databases regardless of Pathologic predictions. Summary from MetaCyc: General Background Cellulose is the most abundant organic polymer found in nature. It is produced by plants, some animals, algae, fungi, flagellates and bacteria such as Gluconacetobacter xylinus, Agrobacterium tumefaciens and Rhizobium spp. [PMID 2030672]. Cellulose is an intrinsic structural component of plant primary and secondary cell walls, building a network with other carbohydrate polymers. Bacteria generally produce cellulose as an extracellular component for mechanical and chemical protection, but it can also be used to facilitate cell adhesion to host tissue [PMID 7462151]. Cellulose accounts for about 20% (by weight) of the plant primary cell walls, and about 50% of the secondary cell walls. The primary structure of cellulose is a linear array of D-glucose molecules joined by β (1,4) glycosyl linkage. The biosynthesis of cellulose is catalyzed by the cellulose synthase enzyme complex located in the plasma membrane. Polymer synthesis is coupled to membrane translocation through a channel formed by the cellulose synthase. The enzyme is visualized as rosettes that are composed of six subunits, with each rosette subunit in turn composed of 6 cellulose synthases. Each individual cellulose synthase catalyzes the formation of one glucan chain which then associates with neighbor chains of the same rosette to form cellulose microfibrils [PMID 12514238]. About This Pathway It was hypothesized that cellulose synthesis requires a primer, similar to glycogen biosynthesis. Work in cotton has shown that β-sitosterol 3-O-β-D-glucoside can serve as a primer. UDP-glucose can be used to form sterol cellodextrins from β-sitosterol 3-O-β-D-glucoside, presumably catalyzed by a cellulose synthase [PMID 11778054]. Eukaryotic cellulose synthases function in macromolecular complexes containing several different enzyme isoforms. At least six cellulose synthase genes were shown to be required in cellulose synthesis in Arabidopsis. G-1681, G-1682, and G-1683 are involved in cellulose biosynthesis in the primary walls. G-1684, G-1685, and G-1686 are involved in cellulose synthesis in the secondary walls. Mutant and mutant complementation analysis indicate that these isoforms of cellulose synthase are not functionally redundant. The UDP-glucose is channeled in Arabidopsis from sucrose degradation. It has been shown in Arabidopsis that in addition to cellulose synthase 1,4-β-D-glucan 4-glucanohydrolase is also required in cellulose biosynthesis. It is possibly involved in trimming off defective glucans from the growing microfibrils, or cleaving off the sitosterol-β-glucose primer from the growing glucan chains [PMID 11351091]. Bacterial cellulose is implicated in the formation of biofilms, and its synthesis is stimulated by cyclic-di-GMP. Prokaryotic cellulose synthases associate with additional subunits to bridge the periplasm and the outer membrane. In bacteria, cellulose synthesis and translocation is catalyzed by the inner membrane-associated bacterial cellulose synthase BcsA and BcsB subunits. BcsA is the catalytically active subunit, and BcsB is a membrane-anchored subunit that is essential for catalysis.

Steps:
1. UDP-α-D-glucose + cellulose => cellulose + UDP (EC 2.4.1.12; CELLULOSE-SYNTHASE-UDP-FORMING-RXN)
   enzyme: cellulose synthase, encoded by AT4G23990, AT4G15290, AT4G39350, AT2G32540, AT2G25540, AT2G32610, AT2G32530, AT4G24000, AT2G32620, AT4G15320, AT1G55850, AT4G24010
   enzyme: cellulose synthase (UDP-forming), encoded by AT2G21770, AT1G32180, AT2G33100, AT5G09870, AT5G16910, AT3G03050, AT4G38190
   enzyme: UDP-glucose:1,4-β-D-glucan 4-β-D-glucosyltransferase, encoded by CesA1 (AT4G32410); evidence: PMID 12068120. Note: This cellulose synthase isoform is involved in the primary cell wall cellulose synthesis. Transgenic plants expressing antisense cellulose synthase constructs have reduced cellulose content.
   enzyme: UDP-glucose:1,4-β-D-glucan 4-β-D-glucosyltransferase, encoded by CesA3 (AT5G05170); evidence: PMID 12068120. Note: This cellulose synthase isoform is involved in the primary cell wall cellulose synthesis. Transgenic plants expressing antisense cellulose synthase constructs have reduced cellulose content. Over-expression of CesA3 does not complement the CesA1 mutant suggesting the two isoforms are not functional redundant.
   enzyme: UDP-glucose:1,4-β-D-glucan 4-β-D-glucosyltransferase, encoded by CesA6 (AT5G64740); evidence: PMID 11148287. Note: Mutant phenotype suggesting this cellulose synthase isoform is involved in the primary cell wall cellulose synthesis.
   enzyme: UDP-glucose:1,4-β-D-glucan 4-β-D-glucosyltransferase, encoded by CesA7 (AT5G17420); evidence: PMID 12165296. Note: The cellulose content of CesA7 mutant is reduced by about 80%. The mutant has irregular xylem cell shape. All the evidence suggests that this cellulose synthase isoform is involved in the secondary cell wall cellulose synthesis.
   enzyme: non-crystalline β-glucan synthase, encoded by AT1G02730; located in Golgi apparatus; evidence: PMID 17892446. Note: The precise function of the CSLD5 (cellulose-synthase-like D5) enzyme has not yet been determined in vivo. Though csld5 mutants have reduced levels of xylan and homogalacturonan synthase activity and also show alterations in xylan occurrence, it seems unlikely that csld5 plays a direct role in forming these compounds [PMID 17892446]. In addition, although its protein sequence suggests that it should behave like a cellulose synthase, its Golgi apparatus location argues against its participation in crystalline cellulose synthesis at the plasma membrane [PMID 17892446]. The protein may still function as a β-glucan synthase but the exact linkage produced and compound formed remain unknown [PMID 17892446].
   enzyme: UDP-glucose:1,4-β-D-glucan 4-β-D-glucosyltransferase, encoded by CesA8 (AT4G18780); evidence: PMID 9165747. Note: The CesA8 mutants have reduced cellulose content. The mutants have irregular xylem cell shape. All the evidence suggests that this cellulose synthase isoform is involved in the secondary cell wall cellulose synthesis.
   enzyme: UDP-glucose:1,4-β-D-glucan 4-β-D-glucosyltransferase, encoded by CesA4 (AT5G44030); evidence: PMID 12538856. Note: The cellulose content of CesA4 mutant is reduced by about 80%. The mutant has irregular xylem cell shape. All the evidence suggests that this cellulose synthase isoform is involved in the secondary cell wall cellulose synthesis. The CesA4, CesA7, and CesA8 isoforms co-immunoprecipitate suggesting they are components of the same protein complex.

Genes (31): CSLG3, CESA9, CSLD6, CESA1, CSLD1, CEV1, ATCSLB05, CESA2, CSLB04, CESA10, CESA6, CSLB01, CESA5, CSLB03, IRX3, CSLD2, CSLG2, CSLD5, CSLB02, CSLB06, CSLD3, CSLE1, CSLG1, CSLD4, IRX1, CESA4, CSLC5, CSLC12, CSLC6, ATCSLC08, CSLC04
